RHEA:37003: (11Z,14Z,17Z)-eicosatrienoyl-CoA + malonyl-CoA + H(+) = 3-oxo-(13Z,16Z,19Z)-docosatrienoyl-CoA + CO2 + CoA

Left side:
- (11Z,14Z,17Z)-eicosatrienoyl-CoA [(11Z,14Z,17Z)-icosatrienoyl-CoA(4−)]: CHEBI:74328; formula C41H64N7O17P3S, charge -4; SMILES CC/C=C\C/C=C\C/C=C\CCCCCCCCCC(=O)SCCNC(=O)CCNC(=O)[C@H](O)C(C)(C)COP(=O)([O-])OP(=O)([O-])OC[C@H]1O[C@@H](n2cnc3c(N)ncnc32)[C@H](O)[C@@H]1OP(=O)([O-])[O-]
- malonyl-CoA [malonyl-CoA(5−)]: CHEBI:57384; formula C24H33N7O19P3S, charge -5; SMILES CC(C)(COP(=O)([O-])OP(=O)([O-])OC[C@H]1O[C@@H](n2cnc3c(N)ncnc32)[C@H](O)[C@@H]1OP(=O)([O-])[O-])[C@@H](O)C(=O)NCCC(=O)NCCSC(=O)CC(=O)[O-]
- H(+) [hydron]: CHEBI:15378; formula H, charge 1; SMILES [H+]
Right side:
- 3-oxo-(13Z,16Z,19Z)-docosatrienoyl-CoA [(13Z,16Z,19Z)-3-oxodocosatrienoyl-CoA(4−)]: CHEBI:74329; formula C43H66N7O18P3S, charge -4; SMILES CC/C=C\C/C=C\C/C=C\CCCCCCCCCC(=O)CC(=O)SCCNC(=O)CCNC(=O)[C@H](O)C(C)(C)COP(=O)([O-])OP(=O)([O-])OC[C@H]1O[C@@H](n2cnc3c(N)ncnc32)[C@H](O)[C@@H]1OP(=O)([O-])[O-]
- CO2 [carbon dioxide]: CHEBI:16526; formula CO2, charge 0; SMILES O=C=O
- CoA [coenzyme A(4−)]: CHEBI:57287; formula C21H32N7O16P3S, charge -4; SMILES CC(C)(COP(=O)([O-])OP(=O)([O-])OC[C@H]1O[C@@H](n2cnc3c(N)ncnc32)[C@H](O)[C@@H]1OP(=O)([O-])[O-])[C@@H](O)C(=O)NCCC(=O)NCCS
Reaction SMILES (left to right): CC/C=C\C/C=C\C/C=C\CCCCCCCCCC(=O)SCCNC(=O)CCNC(=O)[C@H](O)C(C)(C)COP(=O)([O-])OP(=O)([O-])OC[C@H]1O[C@@H](N2C=NC3=C2N=CN=C3N)[C@H](O)[C@@H]1OP(=O)([O-])[O-].CC(C)(COP(=O)([O-])OP(=O)([O-])OC[C@H]1O[C@@H](N2C=NC3=C2N=CN=C3N)[C@H](O)[C@@H]1OP(=O)([O-])[O-])[C@@H](O)C(=O)NCCC(=O)NCCSC(=O)CC(=O)[O-].[H+]>>CC/C=C\C/C=C\C/C=C\CCCCCCCCCC(=O)CC(=O)SCCNC(=O)CCNC(=O)[C@H](O)C(C)(C)COP(=O)([O-])OP(=O)([O-])OC[C@H]1O[C@@H](N2C=NC3=C2N=CN=C3N)[C@H](O)[C@@H]1OP(=O)([O-])[O-].O=C=O.CC(C)(COP(=O)([O-])OP(=O)([O-])OC[C@H]1O[C@@H](N2C=NC3=C2N=CN=C3N)[C@H](O)[C@@H]1OP(=O)([O-])[O-])[C@@H](O)C(=O)NCCC(=O)NCCS
Status: approved, chemically balanced.
Specific form of: a long-chain fatty acyl-CoA + malonyl-CoA + H(+) = a long-chain 3-oxo-fatty acyl-CoA + CO2 + CoA (RHEA:87635)

Literature: PMID:24040040
